hydroxyquinol 1,2-dioxygenase
KEGG ortholog K04098
Symbol: chqB
EC: 1.13.11.37

## Reactions catalysed
Benzene-1,2,4-triol + Oxygen <=> 2-Maleylacetate (R03891)
Benzene-1,2,4-triol + Oxygen <=> 3-Hydroxy-cis,cis-muconate (R04061)

## Pathways
Chlorocyclohexane and chlorobenzene degradation (map00361)
Benzoate degradation (map00362)
Metabolic pathways (map01100)
Microbial metabolism in diverse environments (map01120)

## Functional classification
Enzymes > 1. Oxidoreductases > 1.13  Acting on single donors with incorporation of molecular oxygen (oxygenases) > 1.13.11  With incorporation of two atoms of oxygen > 1.13.11.37  hydroxyquinol 1,2-dioxygenase

## Cross-references
GO: 0018581

## References
Ferraroni M et al. Crystal structure of the hydroxyquinol 1,2-dioxygenase from Nocardioides simplex 3E, a key enzyme involved in polychlorinated aromatics biodegradation. J Biol Chem 280:21144-54 (2005) doi:10.1074/jbc.M500666200
